# C1b-C2b:*-*:C1b+C2b-C2b+C2b; C1b-C2b:*-*:C1b+C2b-C2b+C2b; C1b-C2b:*-*:C1b+C2b-C2b+C2b; C1b-C2b:*-*:C1b+C2b-C2b+C2b; C1b-C2b:*-*:C1b+C2c-C2b+C2c; C1b-C2b:*-*:C1b+C2c-C2b+C2c; C1b-C2b:*-*:C1b+C2c-C2b+C2c; C1b-C2b:*-*:C1b+C2c-C2b+C2c; C2b-C2b:*-*:C2b+C2b-C2b+C2b; C2b-C2b:*-*:C2b+C2b-C2b+C2b
KEGG reaction class RC02625 (atom-type changes at the reaction centre, the different atoms and the matched atoms)

[Substrate-product pairs]
  4,4'-Diapophytoene / 4,4'-Diapolycopene
  15-cis-Phytoene / Lycopene

[Reactions]
  4,4'-Diapophytoene + 4 FAD <=> 4,4'-Diapolycopene + 4 FADH2 (R09690)
  15-cis-Phytoene + 4 Acceptor <=> Lycopene + 4 Reduced acceptor (R09716)

[Orthologs]
  4,4'-diapophytoene desaturase [EC:1.3.8.2] (K10209)
